Candidate Homo sapiens genes, from OCR of the figure and alias matching: FADD, BAX, FAS

Caption: Luteolin-mediated extrinsic and intrinsic apoptosis in breast cancer.Notes: Illustration abridging the involvement of luteolin (green) in purposed apoptotic pathways. Luteolin sensitized the DR, activated caspase 8, and induced caspase 3-mediated apoptosis. Decreased FAS activity directly or indirectly by luteolin leads to apoptosis through an unknown mechanism. Inhibition of Akt or ERK leads to increased activity in the intrinsic apoptosis pathway. Circumstantially, luteolin acts as an antioxidant or drives ROS-mediated apoptosis. Intracellular proteins color-coded as protein kinases (blue), TCFs (gray), and other proteins (brown). Dashed line represents possible luteolin interaction.Abbreviations: DR, death receptor; Lu, luteolin; ROS, reactive oxygen species; TCFs, transcription factors.
Paper: Mechanism of metastasis suppression by luteolin in breast cancer. Matthew T Cook. Breast Cancer (Dove Med Press). 2018;10:89-100. PMC6003288, F3
Pathway figure: Luteolin-mediated extrinsic and intrinsic apoptosis in breast cancer.Notes: Illustration abridging the involvement of luteolin (green) in purposed apoptotic pathways
